Allergic Mechanisms of Eosinophilic Oesophagitis
Allergic Mechanisms of Eosinophilic Oesophagitis. John Leung, et al. Best Pract Res Clin Gastroenterol. ;29(5):709-720. PMC4919901, F2

Antigen is presented by APCs, which promotes a Th2-response in EoE. Th2-cytokines are primarily produced by Th2-cells, but can be produced by ILC2, iNKT-cells, eosinophils and mast cells. IL-5 increases the proliferation and differentiation of eosinophils in the bone marrow, maintains their survival and facilitates their migration into the blood. IL-13 stimulates eotaxin-3 production from the epithelial cells, which recruits circulating eosinophils to the oesophagus. Eosinophils produce Th2-cytokines propagating the inflammatory cycle. They release cytotoxic granules causing tissue injury. They activate DCs via EDN to prime Th2-cells and possibly iNKT-cells. Eosinophils activate mast cells via MBP. Mast cells can also be activated by antigens cross-linking their surface IgE. Activated mast-cells release IL-13, IL-5 and TFGβ-1. Together, mast cells and eosinophils cause fibrosis, remodelling and dysmotility in a TGFβ-1 mediated pathway.

Candidate Homo sapiens genes, from OCR of the figure and alias matching: APC, MBP, TGFB1
